Protoheme biosynthesis in Gloeothece citriformis (strain PCC 7424) (Cyanothece sp. (strain PCC 7424))

Class: Porphyrin-containing compound metabolism

Sub-pathway: protoheme from protoporphyrin-IX
Step 1 of 1: Ferrochelatase, gene hemH (PCC7424_2167), UniProt B7KGB9, EC 4.98.1.1
  heme b + 2 H(+) = protoporphyrin IX + Fe(2+) [RHEA:22584]
  Location: Cytoplasm
  Function: Catalyzes the ferrous insertion into protoporphyrin IX.
  Evidence for the pathway: by sequence model
